Impact on sirtuins-related aging signaling pathway gene expression leads to Increase, DNA damage
Key event relationship 3805, AOP-Wiki
Upstream event: Impact on sirtuins-related aging signaling pathway gene expression
Downstream event: Increase, DNA damage

Part of:
- Binding and activation of AhR lead to cardiovascular aging (AOP 645)